Curated chemical-gene interactions, Comparative Toxicogenomics Database
Organism: Rattus norvegicus

The compound results in decreased expression of protein:
- Acta2, Cdh1, S100a4, Tgfb1, Tgfbr1, Tgfbr2 (PMID 23624380)

The compound results in decreased expression of mRNA:
- Smad2, Smad3, Tgfb1 (PMID 23624380)

The compound results in increased expression of mRNA:
- Smad7 (PMID 23624380)

The compound results in increased expression of protein:
- Smad7 (PMID 23624380)

Interactions in context:
- the compound inhibits the reaction [[Dietary Fats co-treated with Sucrose] results in increased expression of ACACA mRNA] (PMID 31175915)
- the compound inhibits the reaction [[Dietary Fats co-treated with Sucrose] results in increased expression of GPT protein] (PMID 31175915)
- the compound inhibits the reaction [[Dietary Fats co-treated with Sucrose] results in increased expression of HMGCR mRNA] (PMID 31175915)
- the compound inhibits the reaction [Rotenone results in decreased expression of NEFL mRNA] (PMID 31969611)
- the compound inhibits the reaction [[Dietary Fats co-treated with Sucrose] results in increased expression of PCK1 mRNA] (PMID 31175915)
- the compound inhibits the reaction [[Dietary Fats co-treated with Sucrose] results in decreased expression of PRKAA2 mRNA] (PMID 31175915)
- the compound inhibits the reaction [[Dietary Fats co-treated with Sucrose] results in increased expression of SREBF1 mRNA] (PMID 31175915)
- the compound inhibits the reaction [[Dietary Fats co-treated with Sucrose] results in increased expression of SREBF1 protein] (PMID 31175915)

Effects on cell and tissue processes:
- the compound inhibits the reaction [[Dietary Fats co-treated with Sucrose] results in increased cholesterol biosynthetic process], in Serum (PMID 31175915)
- the compound inhibits the reaction [[Dietary Fats co-treated with Sucrose] results in increased lipid droplet formation], in Liver (PMID 31175915)
- the compound affects negative regulation of epithelial to mesenchymal transition, in Kidney (PMID 23624380)
- the compound affects negative regulation of transforming growth factor beta receptor signaling pathway, in Kidney (PMID 23624380)
- [the compound deficiency co-treated with Glucose deficiency] results in increased positive regulation of cell death, in Myocytes, Cardiac, Cell Line (PMID 22922826)
- cobaltous chloride inhibits the reaction [[the compound deficiency co-treated with Glucose deficiency] results in increased positive regulation of cell death], in Myocytes, Cardiac, Cell Line (PMID 22922826)
- tanespimycin inhibits the reaction [cobaltous chloride inhibits the reaction [[the compound deficiency co-treated with Glucose deficiency] results in increased positive regulation of cell death]], in Myocytes, Cardiac, Cell Line (PMID 22922826)
- tanespimycin promotes the reaction [[the compound deficiency co-treated with Glucose deficiency] results in increased positive regulation of cell death], in Myocytes, Cardiac, Cell Line (PMID 22922826)
- [the compound deficiency co-treated with Glucose deficiency] results in decreased positive regulation of mitochondrial membrane potential, in Myocytes, Cardiac, Cell Line (PMID 22922826)
- cobaltous chloride inhibits the reaction [[the compound deficiency co-treated with Glucose deficiency] results in decreased positive regulation of mitochondrial membrane potential], in Myocytes, Cardiac, Cell Line (PMID 22922826)
- tanespimycin inhibits the reaction [cobaltous chloride inhibits the reaction [[the compound deficiency co-treated with Glucose deficiency] results in decreased positive regulation of mitochondrial membrane potential]], in Myocytes, Cardiac, Cell Line (PMID 22922826)
- the compound inhibits the reaction [Rotenone results in increased positive regulation of neuron death], in Retinal Ganglion Cells (PMID 31969611)
- [the compound deficiency co-treated with Glucose deficiency] results in increased positive regulation of reactive oxygen species biosynthetic process, in Myocytes, Cardiac, Cell Line (PMID 22922826)
- cobaltous chloride inhibits the reaction [[the compound deficiency co-treated with Glucose deficiency] results in increased positive regulation of reactive oxygen species biosynthetic process], in Myocytes, Cardiac, Cell Line (PMID 22922826)
- tanespimycin inhibits the reaction [cobaltous chloride inhibits the reaction [[the compound deficiency co-treated with Glucose deficiency] results in increased positive regulation of reactive oxygen species biosynthetic process]], in Myocytes, Cardiac, Cell Line (PMID 22922826)
- the compound inhibits the reaction [Rotenone results in decreased retina homeostasis], in Retina (PMID 31969611)
- the compound results in decreased SMAD protein signal transduction, in Kidney (PMID 23624380)
- the compound inhibits the reaction [[Dietary Fats co-treated with Sucrose] results in increased triglyceride biosynthetic process], in Serum (PMID 31175915)

Compound: Biological Products (MeSH D001688)
